Characterised fungal biosynthetic genes: HC-toxin (FunBGCs)

Organism: Bipolaris zeicola SB111

Genes, in cluster order
- TOXH (AGR67369.1; 1641 aa, +): fatty acid synthase subunit alpha TOXH. EC 2.3.1.85

References: PMID 23865912